Ceruletide
Mus musculus, Comparative Toxicogenomics Database, MeSH D002108

Ceruletide results in increased expression of protein:
- Bcl2, Ccnd1, Hmox1, Jak2 (PMID 34423886)
- Gpt, Il1b, Nos2, Tnf (PMID 33166053)
- PDGFBB, Smad3, Tgfb1 (PMID 38113986)
- Il6, Mpo (PMID 17484889)
- Acta2 (PMID 25035110)
- Pthlh (PMID 22280800)
- Rela (PMID 22982818)

Ceruletide results in increased expression of mRNA:
- Ccl2, Cxcl1, Icam1, Jun (PMID 17463185)
- Bdkrb1, Bdkrb2, Il1b (PMID 21484880)
- Bcl2, Ccnd1 (PMID 34423886)
- Col1a1, Il6 (PMID 25035110)
- Acta2 (PMID 38113986)
- Pthlh (PMID 22280800)

Ceruletide results in increased secretion of protein:
- Ccl2, Il1b, Il6, Tnf (PMID 34423886)

Ceruletide results in decreased expression of protein:
- Nfe2l2, Sod1 (PMID 33166053)

Ceruletide results in increased activity of protein:
- Mpo (PMID 33166053)

Ceruletide results in decreased phosphorylation of protein:
- Rela (PMID 33166053)

Ceruletide results in increased phosphorylation of protein:
- Stat3 (PMID 34423886)

Interactions in context:
- PTHLH protein promotes the reaction [Ceruletide results in increased expression of ACTA2 protein] (PMID 25035110)
- Shuangshen inhibits the reaction [Ceruletide results in increased expression of ACTA2 mRNA] (PMID 38113986)
- Shuangshen inhibits the reaction [Ceruletide results in increased expression of ACTA2 protein] (PMID 38113986)
- (+)-JQ1 compound inhibits the reaction [[KRAS protein mutant form co-treated with Ceruletide] results in increased phosphorylation of AKT1 protein] (PMID 26390243)
- [KRAS protein mutant form co-treated with Ceruletide] results in increased phosphorylation of AKT1 protein (PMID 26390243)
- [2,2',4,4'-tetrabromodiphenyl ether co-treated with Ceruletide] results in increased expression of ATF4 protein (PMID 38407484)
- coumermycin inhibits the reaction [limonin inhibits the reaction [Ceruletide results in increased expression of BCL2 protein]] (PMID 34423886)
- limonin inhibits the reaction [Ceruletide results in increased expression of BCL2 mRNA] (PMID 34423886)
- limonin inhibits the reaction [Ceruletide results in increased expression of BCL2 protein] (PMID 34423886)
- Resveratrol inhibits the reaction [Ceruletide results in increased expression of BCL2 mRNA] (PMID 34423886)
- Resveratrol inhibits the reaction [Ceruletide results in increased expression of BCL2 protein] (PMID 34423886)
- (+)-JQ1 compound inhibits the reaction [[KRAS protein mutant form co-treated with Ceruletide] results in increased expression of BRD4 protein] (PMID 26390243)
- [KRAS protein mutant form co-treated with Ceruletide] results in increased expression of BRD4 protein (PMID 26390243)
- coumermycin inhibits the reaction [limonin inhibits the reaction [Ceruletide results in increased secretion of CCL2 protein]] (PMID 34423886)
- limonin inhibits the reaction [Ceruletide results in increased secretion of CCL2 protein] (PMID 34423886)
- PPARG affects the reaction [Ceruletide results in increased expression of CCL2 mRNA] (PMID 17463185)
- Resveratrol inhibits the reaction [Ceruletide results in increased secretion of CCL2 protein] (PMID 34423886)
- Rosiglitazone inhibits the reaction [Ceruletide results in increased expression of CCL2 mRNA] (PMID 17463185)
- coumermycin inhibits the reaction [limonin inhibits the reaction [Ceruletide results in increased expression of CCND1 protein]] (PMID 34423886)
- limonin inhibits the reaction [Ceruletide results in increased expression of CCND1 mRNA] (PMID 34423886)
- limonin inhibits the reaction [Ceruletide results in increased expression of CCND1 protein] (PMID 34423886)
- Resveratrol inhibits the reaction [Ceruletide results in increased expression of CCND1 mRNA] (PMID 34423886)
- Resveratrol inhibits the reaction [Ceruletide results in increased expression of CCND1 protein] (PMID 34423886)
- PTHLH protein promotes the reaction [Ceruletide results in increased expression of COL1A1 mRNA] (PMID 25035110)
- AM 251 inhibits the reaction [Ceruletide results in increased expression of CXCL1 mRNA] (PMID 17484889)
- AM 251 promotes the reaction [iodopravadoline inhibits the reaction [Ceruletide results in increased expression of CXCL1 mRNA]] (PMID 17484889)
- HU 211 inhibits the reaction [Ceruletide results in increased expression of CXCL1 mRNA] (PMID 17484889)
- iodopravadoline inhibits the reaction [Ceruletide results in increased expression of CXCL1 mRNA] (PMID 17484889)
- iodopravadoline promotes the reaction [AM 251 inhibits the reaction [Ceruletide results in increased expression of CXCL1 mRNA]] (PMID 17484889)
- PPARG affects the reaction [Ceruletide results in increased expression of CXCL1 mRNA] (PMID 17463185)
- [2,2',4,4'-tetrabromodiphenyl ether co-treated with Ceruletide] results in increased expression of DDIT3 protein (PMID 38407484)
- [2,2',4,4'-tetrabromodiphenyl ether co-treated with Ceruletide] results in increased expression of and results in increased phosphorylation of EIF2AK3 protein (PMID 38407484)
- isoborneol inhibits the reaction [Ceruletide results in increased expression of GPT protein] (PMID 33166053)
- coumermycin inhibits the reaction [limonin inhibits the reaction [Ceruletide results in increased expression of HMOX1 protein]] (PMID 34423886)
- limonin inhibits the reaction [Ceruletide results in increased expression of HMOX1 protein] (PMID 34423886)
- Resveratrol inhibits the reaction [Ceruletide results in increased expression of HMOX1 protein] (PMID 34423886)
- Rosiglitazone inhibits the reaction [Ceruletide results in increased expression of ICAM1 mRNA] (PMID 17463185)
- coumermycin inhibits the reaction [limonin inhibits the reaction [Ceruletide results in increased secretion of IL1B protein]] (PMID 34423886)
- isoborneol inhibits the reaction [Ceruletide results in increased expression of IL1B protein] (PMID 33166053)
- limonin inhibits the reaction [Ceruletide results in increased secretion of IL1B protein] (PMID 34423886)
- Resveratrol inhibits the reaction [Ceruletide results in increased secretion of IL1B protein] (PMID 34423886)
- coumermycin inhibits the reaction [limonin inhibits the reaction [Ceruletide results in increased secretion of IL6 protein]] (PMID 34423886)
- HU 211 inhibits the reaction [Ceruletide results in increased expression of IL6 protein] (PMID 17484889)
- IL6 protein inhibits the reaction [(+)-JQ1 compound inhibits the reaction [[KRAS protein mutant form co-treated with Ceruletide] results in increased phosphorylation of STAT3 protein]] (PMID 26390243)
- isoborneol inhibits the reaction [Ceruletide results in increased expression of IL6 protein] (PMID 33166053)
- (+)-JQ1 compound inhibits the reaction [[KRAS protein mutant form co-treated with Ceruletide] results in increased expression of IL6 protein] (PMID 26390243)
- [KRAS protein mutant form co-treated with Ceruletide] results in increased expression of IL6 protein (PMID 26390243)
- limonin inhibits the reaction [Ceruletide results in increased secretion of IL6 protein] (PMID 34423886)
- PTHLH protein promotes the reaction [Ceruletide results in increased expression of IL6 mRNA] (PMID 25035110)
- Resveratrol inhibits the reaction [Ceruletide results in increased secretion of IL6 protein] (PMID 34423886)
- Shuangshen inhibits the reaction [Ceruletide results in increased expression of IL6 protein] (PMID 38113986)
- coumermycin inhibits the reaction [limonin inhibits the reaction [Ceruletide results in increased expression of JAK2 protein]] (PMID 34423886)
- limonin inhibits the reaction [Ceruletide results in increased expression of JAK2 protein] (PMID 34423886)
- Resveratrol inhibits the reaction [Ceruletide results in increased expression of JAK2 protein] (PMID 34423886)
- Rosiglitazone inhibits the reaction [Ceruletide results in increased expression of JUN mRNA] (PMID 17463185)
- (+)-JQ1 compound inhibits the reaction [[KRAS protein mutant form co-treated with Ceruletide] results in increased phosphorylation of STAT3 protein] (PMID 26390243)
- [KRAS protein mutant form co-treated with Ceruletide] results in increased phosphorylation of STAT3 protein (PMID 26390243)
- [2,2',4,4'-tetrabromodiphenyl ether co-treated with Ceruletide] results in increased expression of and results in increased phosphorylation of MAPK8 protein (PMID 38407484)
- HU 211 inhibits the reaction [Ceruletide results in increased expression of MPO protein] (PMID 17484889)
- isoborneol inhibits the reaction [Ceruletide results in increased activity of MPO protein] (PMID 33166053)
- isoborneol inhibits the reaction [Ceruletide results in decreased expression of NFE2L2 protein] (PMID 33166053)
- isoborneol inhibits the reaction [Ceruletide results in increased expression of NOS2 protein] (PMID 33166053)
- Shuangshen inhibits the reaction [Ceruletide results in increased expression of PDGFBB protein] (PMID 38113986)
- ent-1,3,6,11-tetrahydroxykaur-16-ene-15-one 3,11-diacetate inhibits the reaction [Ceruletide results in increased expression of RELA protein] (PMID 22982818)
- isoborneol inhibits the reaction [Ceruletide results in decreased phosphorylation of RELA protein] (PMID 33166053)
- [Shuangshen co-treated with Ceruletide] results in decreased expression of SMAD2 protein (PMID 38113986)
- Shuangshen inhibits the reaction [Ceruletide results in increased expression of SMAD3 protein] (PMID 38113986)
- isoborneol inhibits the reaction [Ceruletide results in decreased expression of SOD1 protein] (PMID 33166053)
- coumermycin inhibits the reaction [limonin inhibits the reaction [Ceruletide results in increased phosphorylation of STAT3 protein]] (PMID 34423886)
- limonin inhibits the reaction [Ceruletide results in increased phosphorylation of STAT3 protein] (PMID 34423886)
- Resveratrol inhibits the reaction [Ceruletide results in increased phosphorylation of STAT3 protein] (PMID 34423886)
- Shuangshen inhibits the reaction [Ceruletide results in increased expression of TGFB1 protein] (PMID 38113986)
- coumermycin inhibits the reaction [limonin inhibits the reaction [Ceruletide results in increased secretion of TNF protein]] (PMID 34423886)
- isoborneol inhibits the reaction [Ceruletide results in increased expression of TNF protein] (PMID 33166053)
- limonin inhibits the reaction [Ceruletide results in increased secretion of TNF protein] (PMID 34423886)
- Resveratrol inhibits the reaction [Ceruletide results in increased secretion of TNF protein] (PMID 34423886)
- Shuangshen inhibits the reaction [Ceruletide results in increased expression of TNF protein] (PMID 38113986)

Effects on cell and tissue processes:
- IL6 protein inhibits the reaction [(+)-JQ1 compound inhibits the reaction [[KRAS protein mutant form co-treated with Ceruletide] results in increased cell population proliferation]], in Pancreas (PMID 26390243)
- (+)-JQ1 compound inhibits the reaction [[KRAS protein mutant form co-treated with Ceruletide] results in increased cell population proliferation], in Pancreas (PMID 26390243)
- [KRAS protein mutant form co-treated with Ceruletide] results in increased cell population proliferation, in Pancreas (PMID 26390243)
- Ceruletide affects glutathione metabolic process, in Pancreas (PMID 33166053)
- [Ceruletide affects glutathione metabolic process] which results in decreased abundance of Glutathione, in Pancreas (PMID 33166053)
- Ceruletide results in increased glutathione metabolic process, in Pancreas (PMID 34423886)
- [Ceruletide results in increased glutathione metabolic process] which results in decreased abundance of Glutathione, in Pancreas (PMID 34423886)
- coumermycin inhibits the reaction [limonin inhibits the reaction [Ceruletide results in increased glutathione metabolic process]], in Pancreas (PMID 34423886)
- coumermycin inhibits the reaction [limonin inhibits the reaction [[Ceruletide results in increased glutathione metabolic process] which results in decreased abundance of Glutathione]], in Pancreas (PMID 34423886)
- isoborneol inhibits the reaction [[Ceruletide affects glutathione metabolic process] which results in decreased abundance of Glutathione], in Pancreas (PMID 33166053)
- limonin inhibits the reaction [Ceruletide results in increased glutathione metabolic process], in Pancreas (PMID 34423886)
- limonin inhibits the reaction [[Ceruletide results in increased glutathione metabolic process] which results in decreased abundance of Glutathione], in Pancreas (PMID 34423886)
- Resveratrol inhibits the reaction [Ceruletide results in increased glutathione metabolic process], in Pancreas (PMID 34423886)
- Resveratrol inhibits the reaction [[Ceruletide results in increased glutathione metabolic process] which results in decreased abundance of Glutathione], in Pancreas (PMID 34423886)
- Ceruletide affects lipid catabolic process, in Pancreas (PMID 33166053)
- [Ceruletide affects lipid catabolic process] which results in increased abundance of Malondialdehyde, in Pancreas (PMID 33166053)
- isoborneol inhibits the reaction [[Ceruletide affects lipid catabolic process] which results in increased abundance of Malondialdehyde], in Pancreas (PMID 33166053)
- Ceruletide results in increased lipid oxidation, in Pancreas (PMID 34423886)
- [Ceruletide results in increased lipid oxidation] which results in increased abundance of Malondialdehyde, in Pancreas (PMID 34423886)
- coumermycin inhibits the reaction [limonin inhibits the reaction [Ceruletide results in increased lipid oxidation]], in Pancreas (PMID 34423886)
- coumermycin inhibits the reaction [limonin inhibits the reaction [[Ceruletide results in increased lipid oxidation] which results in increased abundance of Malondialdehyde]], in Pancreas (PMID 34423886)
- limonin inhibits the reaction [Ceruletide results in increased lipid oxidation], in Pancreas (PMID 34423886)
- limonin inhibits the reaction [[Ceruletide results in increased lipid oxidation] which results in increased abundance of Malondialdehyde], in Pancreas (PMID 34423886)
- Resveratrol inhibits the reaction [Ceruletide results in increased lipid oxidation], in Pancreas (PMID 34423886)
- Resveratrol inhibits the reaction [[Ceruletide results in increased lipid oxidation] which results in increased abundance of Malondialdehyde], in Pancreas (PMID 34423886)
- [2,2',4,4'-tetrabromodiphenyl ether co-treated with Ceruletide] results in increased macrophage activation involved in immune response, in Pancreas, Macrophages (PMID 38407484)
- Ceruletide results in increased negative regulation of superoxide dismutase activity, in Pancreas (PMID 34423886)
- coumermycin inhibits the reaction [limonin inhibits the reaction [Ceruletide results in increased negative regulation of superoxide dismutase activity]], in Pancreas (PMID 34423886)
- limonin inhibits the reaction [Ceruletide results in increased negative regulation of superoxide dismutase activity], in Pancreas (PMID 34423886)
- Resveratrol inhibits the reaction [Ceruletide results in increased negative regulation of superoxide dismutase activity], in Pancreas (PMID 34423886)
- Ceruletide promotes the reaction [2,2',4,4'-tetrabromodiphenyl ether results in increased positive regulation of apoptotic process], in Pancreas, Acinar Cells, Cells, Cultured (PMID 38407484)
- Ceruletide results in increased positive regulation of cellular extravasation, in Pancreas, Leukocytes (PMID 34423886)
- limonin inhibits the reaction [Ceruletide results in increased positive regulation of cellular extravasation], in Pancreas, Leukocytes (PMID 34423886)
- Resveratrol inhibits the reaction [Ceruletide results in increased positive regulation of cellular extravasation], in Pancreas, Leukocytes (PMID 34423886)
- Ceruletide results in increased positive regulation of connective tissue replacement involved in inflammatory response wound healing, in Pancreas (PMID 38113986)
- Shuangshen inhibits the reaction [Ceruletide results in increased positive regulation of connective tissue replacement involved in inflammatory response wound healing], in Pancreas (PMID 38113986)
- Ceruletide results in increased positive regulation of extracellular matrix constituent secretion, in Pancreatic Stellate Cells (PMID 25035110)
- PTHLH protein promotes the reaction [Ceruletide results in increased positive regulation of extracellular matrix constituent secretion], in Pancreatic Stellate Cells (PMID 25035110)
- Ceruletide affects positive regulation of necrotic cell death, in Pancreas (PMID 22280800)
- Ceruletide results in increased positive regulation of necrotic cell death, in Pancreas, Acinar Cells (PMID 34423886)
- limonin inhibits the reaction [Ceruletide results in increased positive regulation of necrotic cell death], in Pancreas, Acinar Cells (PMID 34423886)
- Resveratrol inhibits the reaction [Ceruletide results in increased positive regulation of necrotic cell death], in Pancreas, Acinar Cells (PMID 34423886)
- Ceruletide results in increased positive regulation of NF-kappaB transcription factor activity, in Pancreas, Acinar Cells, Cells, Cultured (PMID 25035110)
- PTHLH protein promotes the reaction [Ceruletide results in increased positive regulation of NF-kappaB transcription factor activity], in Pancreas, Acinar Cells, Cells, Cultured (PMID 25035110)
- Ceruletide results in increased positive regulation of NIK/NF-kappaB signaling, in Pancreas (PMID 22982818)
- ent-1,3,6,11-tetrahydroxykaur-16-ene-15-one 3,11-diacetate inhibits the reaction [Ceruletide results in increased positive regulation of NIK/NF-kappaB signaling], in Pancreas (PMID 22982818)
- Ceruletide results in increased positive regulation of pancreatic amylase secretion, in Serum (PMID 25035110)
- Ceruletide results in increased positive regulation of pancreatic amylase secretion, in Pancreas, Acinar Cells, Cells, Cultured (PMID 25035110)
- PTHLH protein promotes the reaction [Ceruletide results in increased positive regulation of pancreatic amylase secretion], in Serum (PMID 25035110)
- PTHLH protein promotes the reaction [Ceruletide results in increased positive regulation of pancreatic amylase secretion], in Pancreas, Acinar Cells, Cells, Cultured (PMID 25035110)
- Ceruletide results in increased positive regulation of protein localization to nucleus, in Pancreas (PMID 34423886)
- [Ceruletide results in increased positive regulation of protein localization to nucleus] which affects the localization of NFE2L2 protein, in Pancreas (PMID 34423886)
- coumermycin inhibits the reaction [limonin inhibits the reaction [Ceruletide results in increased positive regulation of protein localization to nucleus]], in Pancreas (PMID 34423886)
- coumermycin inhibits the reaction [limonin inhibits the reaction [[Ceruletide results in increased positive regulation of protein localization to nucleus] which affects the localization of NFE2L2 protein]], in Pancreas (PMID 34423886)
- limonin inhibits the reaction [Ceruletide results in increased positive regulation of protein localization to nucleus], in Pancreas (PMID 34423886)
- limonin inhibits the reaction [[Ceruletide results in increased positive regulation of protein localization to nucleus] which affects the localization of NFE2L2 protein], in Pancreas (PMID 34423886)
- Resveratrol inhibits the reaction [Ceruletide results in increased positive regulation of protein localization to nucleus], in Pancreas (PMID 34423886)
- Resveratrol inhibits the reaction [[Ceruletide results in increased positive regulation of protein localization to nucleus] which affects the localization of NFE2L2 protein], in Pancreas (PMID 34423886)
- Ceruletide results in increased positive regulation of reactive oxygen species biosynthetic process, in Pancreas (PMID 34423886)
- limonin inhibits the reaction [Ceruletide results in increased positive regulation of reactive oxygen species biosynthetic process], in Pancreas (PMID 34423886)
- Resveratrol inhibits the reaction [Ceruletide results in increased positive regulation of reactive oxygen species biosynthetic process], in Pancreas (PMID 34423886)
- [2,2',4,4'-tetrabromodiphenyl ether co-treated with Ceruletide] results in increased regulation of connective tissue replacement involved in inflammatory response wound healing, in Pancreas (PMID 38407484)
- Ceruletide results in increased regulation of organ growth, in Pancreas (PMID 1713672)
- ebselen inhibits the reaction [Ceruletide results in increased regulation of organ growth], in Pancreas (PMID 1713672)
